Pathway figure: RA and omega-3 PUFA co-treatment activates autophagy in cancer cells
Paper: RA and ω-3 PUFA co-treatment activates autophagy in cancer cells. Shenglong Zhu, et al. Oncotarget. 2017 Dec 12;8(65):109135-109150. PMC5752509, Figure 7
Automatic matches of the figure's words to Homo sapiens gene names (unchecked): RARB, RARG, MAPK13, MAPK12, MAPK14, MAPK11, RARA, SRC, FFAR1

Caption: . Signal transduction pathway.
